Casq1 (MGI:MGI:1309468)
Organism: Mus musculus
Type: Gene Ontology causal activity model

Annotated activities:
- Casq1 acts causally upstream of or within response to heat [mutant phenotype: PMID 19237502]
- Casq1 acts causally upstream of or within regulation of release of sequestered calcium ion into cytosol by sarcoplasmic reticulum [direct assay, mutant phenotype: PMID 12419813, PMID 17627988]
- Casq1 acts causally upstream of or within regulation of muscle contraction [author statement supported by traceable reference: PMID 11784029]
- Casq1 acts causally upstream of or within regulation of skeletal muscle contraction by regulation of release of sequestered calcium ion [mutant phenotype: PMID 17627988]
- Casq1 acts causally upstream of or within endoplasmic reticulum organization (occurs in skeletal muscle tissue; occurs in cell of skeletal muscle) [mutant phenotype: PMID 17627988]
Other statements:
- Casq1 (located in mitochondrion (part of brain)) [high throughput direct assay: PMID 14651853]
- Casq1 (located in mitochondrion (part of heart)) [high throughput direct assay: PMID 14651853]
- Casq1 (located in mitochondrion (part of liver)) [high throughput direct assay: PMID 14651853]
- Casq1 (located in mitochondrion (part of metanephros)) [high throughput direct assay: PMID 14651853]
- Casq1 (located in sarcoplasmic reticulum lumen) [direct assay: PMID 16600288]
- Casq1 (located in sarcoplasmic reticulum) [direct assay: PMID 12419813]